p38 cascade ( BMP2 signaling(through TAK1) )
Source: INOH, through Pathway Commons. Organism: Homo sapiens.
Genes (7): ATF2, MAP2K3, MAP2K6, MAPK11, MAPK12, MAPK13, MAPK14
The pairs below are inferred automatically from reactions and complexes. Any citations are for those, not for the pair itself. Where INOH names a whole class, such as kinases, every member is listed, tested or not.

Binary relations derived from the pathway's reactions:
- MAP2K3 changes the state of MAPK13 [PMID 9790884, 10066767, 10201954, 11460167, 12217523, 12620219 and 23 more]; MAPK14 [PMID 7535770, 7592586, 7693711, 7839144, 7914033, 7997261 and 397 more].
- MAP2K6 changes the state of MAPK14 [PMID 7535770, 7592586, 7693711, 7839144, 7914033, 7997261 and 403 more].
- MAP2K3 controls phosphorylation of MAPK11 [PMID 7535770, 7592586, 8622669, 8636072, 8798750, 9169478 and 28 more]; MAPK12 [PMID 9790884, 11238375, 11460167, 12217523, 12620219, 14665666 and 3 more]; MAPK13 [PMID 9790884, 10066767, 10201954, 11460167, 12217523, 12620219 and 23 more]; MAPK14 [PMID 7535770, 7592586, 7693711, 7839144, 7914033, 7997261 and 397 more].
- MAP2K6 controls phosphorylation of MAPK11 [PMID 7535770, 7592586, 7693711, 8622669, 8633070, 8636072 and 35 more]; MAPK12 [PMID 7693711, 8633070, 8663524, 9430721, 9790884, 10066767 and 39 more]; MAPK13 [PMID 7693711, 8633070, 8663524, 9430721, 10066767, 10201954 and 28 more]; MAPK14 [PMID 7535770, 7592586, 7693711, 7839144, 7914033, 7997261 and 403 more].
- MAPK11 controls phosphorylation of ATF2 [PMID 7535770, 7737129, 7737130, 7824938, 7839144, 10085140 and 80 more].
- MAPK12 controls phosphorylation of ATF2 [PMID 7535770, 7737129, 7737130, 7824938, 9317150, 9670022 and 70 more].
- MAPK13 controls phosphorylation of ATF2 [PMID 11274345, 12700180, 14665666, 16644098].
- MAPK14 controls phosphorylation of ATF2 [PMID 7535770, 7737129, 7737130, 7824938, 7839144, 9763608 and 84 more].